Relations of Homo sapiens LINC02245 in Comparative Toxicogenomics Database, through Pathway Commons

LINC02245 is affected by aflatoxin B1 [PMID 30157460]; benzo[e]pyrene [PMID 30157460]; methapyrilene [PMID 30157460]; silicon dioxide [PMID 34973136].